# two-component system, OmpR family, sensor histidine kinase AdeS
KEGG ortholog K18143
Symbol: adeS
EC: 2.7.13.3

Pathways
beta-Lactam resistance (map01501)

Modules
Multidrug resistance, efflux pump AdeABC (M00649)

Functional classification
KEGG Orthology (KO) > Brite Hierarchies > Protein families: metabolism > Protein kinases
KEGG Orthology (KO) > Brite Hierarchies > Protein families: signaling and cellular processes > Two-component system
KEGG Orthology (KO) > Brite Hierarchies > Protein families: signaling and cellular processes > Antimicrobial resistance genes
Enzymes > 2. Transferases > 2.7  Transferring phosphorus-containing groups > 2.7.13  Protein-histidine kinases > 2.7.13.3  histidine kinase
Protein kinases > Histidine kinases > OmpR family
Two-component system > OmpR family > AdeS-AdeR
Antimicrobial resistance genes > Gene sets > Multipdrug resistance modules > Multidrug resistance, efflux pump AdeABC

Cross-references
COG: COG0642
GO: 0000155

References
Lopes BS and Amyes SG. Insertion sequence disruption of adeR and ciprofloxacin resistance caused by efflux pumps and gyrA and parC mutations in Acinetobacter baumannii. Int J Antimicrob Agents 41:117-21 (2013) doi:10.1016/j.ijantimicag.2012.08.012
